Enzyme: NEK8 (NIMA related kinase 8)
Organism: Homo sapiens
Source: iPTMnet

Substrates (phosphorylation sites) (1):
- NEK8 (NIMA related kinase 8): T162 (HPRD); PMID 11864968
